# PIK3CB, phosphatidylinositol-4,5-bisphosphate 3-kinase, catalytic subunit beta (Macaca mulatta)

Lipid-related gene in the LIPID MAPS Proteome Database (LMP014564). Gene ID 716098.

Alternate names: phosphatidylinositol-4,5-bisphosphate 3-kinase, catalytic subunit beta; phosphoinositide-3-kinase, catalytic, beta polypeptide;
Map Location: chromosome:2